CTP biosynthesis via de novo pathway in Synechococcus sp. (strain CC9311)

Class: Pyrimidine metabolism

Sub-pathway: UDP from UMP (UMPK route)
Step 1 of 1: Uridylate kinase, gene pyrH (sync_2004), UniProt Q0I8L5, EC 2.7.4.22
  UMP + ATP = UDP + ADP [RHEA:24400]
  Regulation: Allosterically activated by GTP. Inhibited by UTP.
  Location: Cytoplasm
  Evidence for the pathway: by sequence model

Sub-pathway: CTP from UDP
Step 2 of 2: CTP synthase, gene pyrG (sync_2858), UniProt Q0I677, EC 6.3.4.2
  UTP + L-glutamine + ATP + H2O = CTP + L-glutamate + ADP + phosphate + 2 H(+) [RHEA:26426]
  L-glutamine + H2O = L-glutamate + NH4(+) [RHEA:15889]
  UTP + NH4(+) + ATP = CTP + ADP + phosphate + 2 H(+) [RHEA:16597]
  Regulation: Allosterically activated by GTP, when glutamine is the substrate; GTP has no effect on the reaction when ammonia is the substrate. The allosteric effector GTP functions by stabilizing the protein conformation that binds the tetrahedral intermediate(s) formed during glutamine hydrolysis. Inhibited by the product CTP, via allosteric rather than competitive inhibition.
  Function: Catalyzes the ATP-dependent amination of UTP to CTP with either L-glutamine or ammonia as the source of nitrogen. Regulates intracellular CTP levels through interactions with the four ribonucleotide triphosphates.
  Evidence for the pathway: by sequence model
